# 6-deoxyerythronolide-B synthase
EC 2.3.1.94
Class: Transferases > Acyltransferases > Transferring groups other than aminoacyl groups
Systematic name: propanoyl-CoA:(2S)-methylmalonyl-CoA malonyltransferase (cyclizing)
Also called: erythronolide condensing enzyme; malonyl-CoA:propionyl-CoA malonyltransferase (cyclizing); erythronolide synthase; malonyl-CoA:propanoyl-CoA malonyltransferase (cyclizing); deoxyerythronolide B synthase; 6-deoxyerythronolide B synthase; DEBS

[Reaction]
propanoyl-CoA + 6 (2S)-methylmalonyl-CoA + 6 NADPH + 6 H+ = 6-deoxyerythronolide B + 7 CoA + 6 CO2 + H2O + 6 NADP+

[Reactions in KEGG]
Propanoyl-CoA + 6 (S)-Methylmalonyl-CoA + 6 NADPH + 6 H+ <=> 6-Deoxyerythronolide B + 7 CoA + 6 CO2 + H2O + 6 NADP+ (R00918)

[Substrates]
propanoyl-CoA; (2S)-methylmalonyl-CoA; NADPH; H+

[Products]
6-deoxyerythronolide B; CoA; CO2; H2O; NADP+

[Pathways]
Biosynthesis of 12-, 14- and 16-membered macrolides (map00522)
Metabolic pathways (map01100)
Biosynthesis of secondary metabolites (map01110)

[Comment]
The product, 6-deoxyerythronolide B, contains a 14-membered lactone ring and is an intermediate in the biosynthesis of erythromycin antibiotics. Biosynthesis of 6-deoxyerythronolide B requires 28 active sites that are precisely arranged along three large polypeptides, denoted DEBS1, -2 and -3 [6]. The polyketide product is synthesized by the processive action of a loading didomain, six extension modules and a terminal thioesterase domain [5]. Each extension module contains a minimum of a ketosynthase (KS), an acyltransferase (AT) and an acyl-carrier protein (ACP). The KS domain both accepts the growing polyketide chain from the previous module and catalyses the subsequent decarboxylative condensation between this substrate and an ACP-bound methylmalonyl extender unit, introduce by the AT domain. This combined effort gives rise to a new polyketide intermediate that has been extended by two carbon atoms [5].

[Orthologs]
6-deoxyerythronolide-B synthase EryAI (eryAI, K10817)
6-deoxyerythronolide B synthase EryAIII (eryAIII, K24564)
6-deoxyerythronolide B synthase EryAII (eryAII, K24563)

[History]
EC 2.3.1.94 created 1989, modified 2008

[References]
Omura S and Nakagawa A. Biosynthesis of 16-membered macrolide antibiotics. Antibiotics 4:175-192 (1981)
Roberts G and Leadley PF. Use of [3H]tetrahydrocerulenin to assay condensing enzyme activity in Streptomyces erythreus. Biochem Soc Trans 12:642-643 (1984)
Pfeifer BA et al. Biosynthesis of complex polyketides in a metabolically engineered strain of E. coli. Science 291:1790-2 (2001) PMID:11230695
Tsai SC et al. Crystal structure of the macrocycle-forming thioesterase domain of the erythromycin polyketide synthase: versatility from a unique substrate channel. Proc Natl Acad Sci U S A 98:14808-13 (2001) PMID:11752428
Khosla C et al. Structure and mechanism of the 6-deoxyerythronolide B synthase. Annu Rev Biochem 76:195-221 (2007) PMID:17328673
